A KEGG ortholog group

Functional classification
- KEGG Orthology (KO) > Brite Hierarchies > Protein families: signaling and cellular processes > Secretion system
- Secretion system > Type IV secretion system > Icm/Dot secretion system protein

The ortholog described above: intracellular multiplication protein IcmC
KEGG ortholog K12207
Symbol: icmC, dotE

Cross-references
- TC: 3.A.7.9.1
